Pathway figure: Overview of the role of CtIP in the cellular response to DSB damage
Paper: DNA damage and decisions: CtIP coordinates DNA repair and cell cycle checkpoints. Zhongsheng You, et al. Trends Cell Biol. ;20(7):402-409. PMC5640159, F1
Possible Homo sapiens genes, matched automatically to the figure's text: ATR, ATM, BRCA1, CDK2

Caption: Overview of the role of CtIP in the cellular response to DSB damage. DSB damage induces checkpoint activation at the G1/S transition, within the S phase, or at the G2/M phase transition. The G1/S and G2/M checkpoints block entry to the S and M phases, respectively, whereas the intra-S phase checkpoint inhibits late origin firing and slows down DNA replication elongation. CtIP is required for activation of the G2/M checkpoint and could also act in the intra-S phase checkpoint. The phase of the cell cycle in which DSB damage occurs influences the choice of repair pathway. In the G1 phase, DNA DSBs are primarily repaired by NHEJ. In the S phase and G2 phases, DSBs can be repaired by HR as well as by NHEJ. The HR pathway requires CtIP, together with CDK, BRCA1, ATM and MRN, to initiate DSB end resection. CtIP is also involved in MMEJ, a form of NHEJ that involves limited DSB end resection.
